Transcription factor: FUBP3 (far upstream element binding protein 3)
Species: Homo sapiens
Database: TRRUST v2
Content: regulatory links found by sentence-based text mining and checked by hand

Targets, direction not stated (1):
- FGF9 (fibroblast growth factor 9): PMID 21252297
